Caption: Map of the engineered baicalein biosynthesis pathway in Lycopersicon esculentum. Baicalein biosynthesis genes that were transformed into tomatoes in this study are marked in red. The five genes involved in the baicalein biosynthetic pathway are SbCLL-7, cinnamoyl-coenzyme A (CoA) ligase; SbCHS-2, chalcone synthase; SbCHI, chalcone isomerase; SbFNSII-2, flavone synthase II and SbCYP82D1.1, flavonoid 6-hydroxylases, respectively.
Paper: Heterologous Biosynthesis of Health-Promoting Baicalein in Lycopersicon esculentum. Jingjing Liao, et al. Molecules. 2022 May;27(10):3086. PMC9146059, F1
Pathway figure: Heterologous Biosynthesis of Health-Promoting Baicalein in Lycopersicon esculentum
